# H/ACA ribonucleoprotein complex non-core subunit NAF1
KEGG ortholog K14763
Symbol: NAF1

Diseases
Pulmonary fibrosis and/or bone marrow failure, telomere-related (H02569)

Functional classification
KEGG Orthology (KO) > Brite Hierarchies > Protein families: genetic information processing > Ribosome biogenesis
Ribosome biogenesis > Eukaryotic type > Sno RNPs > Box H/ACA snoRNPs

Genes in model organisms
Homo sapiens (human): NAF1
Mus musculus (house mouse): Naf1
Drosophila melanogaster (fruit fly): CG10341
Caenorhabditis elegans (nematode): F25H8.2
Saccharomyces cerevisiae (budding yeast): NAF1
Arabidopsis thaliana (thale cress): NAF1
Rattus norvegicus (rat): Naf1
Danio rerio (zebrafish): naf1
Schizosaccharomyces pombe (fission yeast): naf1
Oryza sativa japonica (Japanese rice): 4339246

References
Leulliot N et al. The box H/ACA RNP assembly factor Naf1p contains a domain homologous to Gar1p mediating its interaction with Cbf5p. J Mol Biol 371:1338-53 (2007) doi:10.1016/j.jmb.2007.06.031
Yang PK et al. The Shq1p.Naf1p complex is required for box H/ACA small nucleolar ribonucleoprotein particle biogenesis. J Biol Chem 277:45235-42 (2002) doi:10.1074/jbc.M207669200
